Sphingolipid synthesis pathways
Drug Resistance: The Role of Sphingolipid Metabolism. Assem Zhakupova, et al. Int J Mol Sci. 2025 Apr;26(8). PMC12027666, F1

Sphingolipid synthesis pathways. Schematic illustration of sphingolipid synthesis showing that SLs can be formed via de novo synthesis in endoplasmic reticulum through a cascade of enzyme-catalyzed reactions or through the breakdown of glycosylceramides or sphingomyelins in the salvage pathway. Ceramides play a central role in the sphingolipid metabolism and are modified to form more complex sphingolipids. Tumor-suppressing and tumor-promoting functions are indicated with green and red arrows, respectively. Sphingolipids (SLs); GCS, glucosylceramide synthase; SPT, serine palmitoyltransferase; 3-KSR, 3-ketosphinganine reductase; CerS, ceramide synthase; DES, dihydroceramide desaturase; GlcCDase, glucosylceramidase; CERT, ceramide transfer protein; CerK, ceramide kinase; C1PP, ceramide-1-phosphatase; CDase, ceramidase; SMS, sphingomyelin synthase; aSMase, acid sphingomyelinase; SPHK1, sphingosine kinase 1; S1PP, sphingosine-1-phosphatase; SMase, sphingomyelinase

Possible Homo sapiens genes, matched automatically to the figure's text: SPHK1, SMS, CERK, DES
